Reaction: chlorophyllide a + NADP(+) = H(+) + NADPH + protochlorophyllide a
Mass and charge balanced.
Compounds:
- chlorophyllide a (MNXM1108184; chebi:83348), C35H32MgN4O5, charge -2, SMILES C=CC1=C(C)C2=CC3=[N+]4C(=C5C6=C(C(=O)[C-]5C(=O)OC)C(C)=C5C=C7C(CC)=C(C)C8=[N+]7[Mg-2]4(N2C1=C8)N56)[C@@H](CCC(=O)[O-])[C@@H]3C
- NADP(+) (MNXM5; chebi:58349), C21H25N7O17P3, charge -3, SMILES NC(=O)C1=CC=C[N+]([C@@H]2O[C@H](COP(=O)([O-])OP(=O)([O-])OC[C@H]3O[C@@H](N4C=NC5=C4N=CN=C5N)[C@H](OP(=O)([O-])[O-])[C@@H]3O)[C@@H](O)[C@H]2O)=C1
- H(+) (MNXM1; mnx:PROTON), H, charge 1, SMILES [H+]
- NADPH (MNXM738702; chebi:57783), C21H26N7O17P3, charge -4, SMILES NC(=O)C1=CN([C@@H]2O[C@H](COP(=O)([O-])OP(=O)([O-])OC[C@H]3O[C@@H](N4C=NC5=C4N=CN=C5N)[C@H](OP(=O)([O-])[O-])[C@@H]3O)[C@@H](O)[C@H]2O)C=CC1
- protochlorophyllide a (MNXM738916; chebi:83350), C35H30MgN4O5, charge -2, SMILES C=CC1=C(C)C2=CC3=[N+]4C(=C5C6=C(C(=O)[C-]5C(=O)OC)C(C)=C5C=C7C(CC)=C(C)C8=[N+]7[Mg-2]4(N2C1=C8)N56)C(CCC(=O)[O-])=C3C

The same reaction in each source database:
- Rhea: chlorophyllide a + NADP(+) = protochlorophyllide a + NADPH + H(+)

Names: protochlorophyllide reductase
EC numbers: 1.3.1.33 (protochlorophyllide reductase)
Source identifiers: Rhea 11132
MetaNetX MNXR165445
